A biochemical reaction

## Equation
Narcotine hemiacetal + NAD+ <=> alpha-Narcotine + NADH + H+

## Compounds
* NAD+ (C00003, C21H28N7O14P2)
* NADH (C00004, C21H29N7O14P2)
* H+ (C00080, H)
* alpha-Narcotine (C09592, C22H23NO7)
* Narcotine hemiacetal (C20297, C22H25NO7)

## Pathways
* Isoquinoline alkaloid biosynthesis (map00950)
* Metabolic pathways (map01100)
* Biosynthesis of secondary metabolites (map01110)

## Modules
* Noscapine biosynthesis, (S)-reticuline => noscapine (M00946)

The reaction described above: narcotine hemiacetal:NAD+ 1-oxidoreductase
KEGG reaction R10020

## Enzymes
* noscapine synthase (EC 1.1.1.415)

## Orthologs
* noscapine synthase (SDR1, NOS, K22098)

## Cross-references
* RHEA: 57407
